Methylurea (cpd15079) in ModelSEED biochemistry

formula C2H6N2O, charge 0, mass 74.0; SMILES CNC(N)=O; InChIKey XGEGHDBEHXKFPX-UHFFFAOYSA-N

Synonyms: N-methylurea; N-Methylurea; monomethylurea

KEGG C16363; MetaCyc CPD-18732

Formed in:
- 3,6,8-Trimethylallantoin => Glyoxalate + Methylurea + 1,3-Dimethylurea (rxn07772)
- 2 H2O + 3,6,8-Trimethylallantoin => Glyoxalate + H+ + Methylurea + 1,3-Dimethylurea (rxn15711)
- H2O + 1,6,8-trimethylallantoate => Glyoxalate + Methylurea + 1,3-Dimethylurea (rxn45412)